Reaction: benzylthiol (MNXM129260) + pyruvate (MNXM23) + NH4(+) (MNXM729302) = S-benzyl-L-cysteine (MNXM81278) + H2O (WATER)
Mass and charge balanced.

The same reaction in each source database:
- MetaCyc: S-benzyl-L-cysteine + H2O => benzyl thiol + pyruvate + ammonium
- Rhea: S-benzyl-L-cysteine + H2O = benzylthiol + pyruvate + NH4(+)
- SABIO-RK: H2O + S-Benzyl-L-cysteine = Pyruvate + NH3 + Benzylthiol
- ModelSEED: H2O + S-benzyl-L-cysteine = NH3 + Pyruvate + (mercaptomethyl)benzene

Names: tryptophanase; cysteine-S-conjugate beta-lyase; dimethylpropiothetin dethiomethylase
EC numbers: 4.1.99.1 (tryptophanase); 4.4.1.13 (cysteine-S-conjugate beta-lyase); 4.4.1.3 (dimethylpropiothetin dethiomethylase)
Source identifiers: MetaCyc RXN-19560, Rhea 64756, SABIO-RK 7177, ModelSEED rxn43643
MetaNetX MNXR133252
